Amyloid beta A4 protein (gene APP, UniProt P05067, HMDBP01991, locus 21q21.2|21q21.3); also called ABPP, AICD-50, AICD-57, AICD-59, AID(50), AID(57), AID(59), APP, APPI, Alzheimer disease amyloid protein, Amyloid intracellular domain 50, Amyloid intracellular domain 57, Amyloid intracellular domain 59, Beta-APP40, Beta-APP42, Beta-amyloid protein 40, Beta-amyloid protein 42, C31, C80, C83, C99, CVAP, Cerebral vascular amyloid peptide, Gamma-CTF(50), Gamma-CTF(57), Gamma-CTF(59), Gamma-secretase C-terminal fragment 50, Gamma-secretase C-terminal fragment 57, Gamma-secretase C-terminal fragment 59, N-APP, P3(40), P3(42), PN-II, PreA4, Protease nexin-II, S-APP-alpha, S-APP-beta, Soluble APP-alpha, Soluble APP-beta

Organism: Homo sapiens
Location: Membrane; Membrane; Single-pass type I membrane protein; clathrin-coated pit
General function: Involved in binding
Specific function: N-APP binds TNFRSF21 triggering caspase activation and degeneration of both neuronal cell bodies (via caspase-3) and axons (via caspase-6)
Domains: Kunitz_BPTI (PF00014), A4_EXTRA (PF02177), APP_amyloid (PF10515), Beta-APP (PF03494)

Associated metabolites
Copper; FAD; Fe2+; Hydrogen peroxide; Clotrimazole; Heparin

Gene Ontology
Component: membrane part; intrinsic to membrane; cell part; integral to membrane
Function: enzyme inhibitor activity; peptidase inhibitor activity; endopeptidase inhibitor activity; serine-type endopeptidase inhibitor activity; binding; enzyme regulator activity

References
PMID 14702039, PMID 15489334, PMID 18083107, PMID 12665801, PMID 16335952, PMID 19534553, PMID 9338779, PMID 2881207, PMID 2893289, PMID 2783775, PMID 2110105, PMID 1908403, PMID 1587857, PMID 9108164, PMID 12859342, PMID 3140222, PMID 2538123, PMID 3597385, PMID 2893290, PMID 2893291, PMID 2893379, PMID 8576160, PMID 8476439, PMID 2675837, PMID 15201367, PMID 8248178, PMID 1406936, PMID 8109908, PMID 8229004, PMID 3312495, PMID 3810169, PMID 2949367, PMID 16816112, PMID 2569763, PMID 3035574, PMID 7737970, PMID 9168929, PMID 11775062, PMID 2506449, PMID 1969731, PMID 8344894, PMID 8446172, PMID 7913895, PMID 8158260, PMID 8886002, PMID 8626687, PMID 8887653, PMID 8855266, PMID 9357988, PMID 9843960, PMID 10413512, PMID 10535332, PMID 9890987, PMID 10383380, PMID 10461923, PMID 10816430, PMID 10681545, PMID 12214090, PMID 11689470, PMID 11278849, PMID 11274207, PMID 11438549, PMID 11544248, PMID 11238726, PMID 11943163, PMID 11724784, PMID 11784781, PMID 12032279, PMID 15347684, PMID 8131745, PMID 8999878, PMID 9585534, PMID 10319819, PMID 10341243, PMID 10806211, PMID 10742146, PMID 11517218, PMID 11146006, PMID 11851430, PMID 11877420, PMID 2900137, PMID 12142279, PMID 18468999, PMID 19366692, PMID 19225519, PMID 19901339, PMID 2125487, PMID 1718421, PMID 7516706, PMID 7588758, PMID 8973180, PMID 9300481, PMID 9693002, PMID 10201399, PMID 10821838, PMID 10940221, PMID 10940222, PMID 15304215, PMID 17051221, PMID 17909280, PMID 17239395, PMID 17895381, PMID 19923222, PMID 20212142, PMID 1363811, PMID 2111584, PMID 1671712, PMID 1908231, PMID 1678058, PMID 1944558, PMID 1925564, PMID 1415269, PMID 1303239, PMID 1302033, PMID 1307241, PMID 1303275, PMID 8267572, PMID 8154870, PMID 8290042, PMID 8577393, PMID 9328472, PMID 9754958, PMID 10097173, PMID 10631141, PMID 10665499, PMID 10867787, PMID 11063718, PMID 11409420, PMID 11311152, PMID 11528419, PMID 12034808, PMID 12654973, PMID 15365148, PMID 16178030, PMID 15668448